KCTD15 (Homo sapiens): relations recorded in Comparative Toxicogenomics Database
Gene-to-gene relations here were derived automatically, often by joining two papers through a shared chemical. They need not mean that one gene acts on the other.

KCTD15 has its expression controlled by NOG [PMID 27188386].
KCTD15 has its state changed by CXCL8 [PMID 25435355, 28238931]; HSPA1A [PMID 25435355, 31730894]; OGA.
KCTD15 is affected by (-)-demecolcine [PMID 23649840]; 1-nitropyrene [PMID 19041380]; Aflatoxin B2 alpha [PMID 30157460]; Arsenic [PMID 25304211]; FR900359 [PMID 37730182]; N(alpha)-methyl-L-tryptophan [PMID 31054353]; O-methyleugenol [PMID 32234424]; aflatoxin B1 [PMID 30157460]; aldehyde [PMID 25014914]; all-trans-retinoic acid [PMID 33167477]; aristolochic acid A [PMID 33212167]; atrazine [PMID 22378314, 25929836]; benzo[a]pyrene [PMID 25435355, 30157460]; bisphenol F [PMID 31601247]; butanal [PMID 26079696]; cisplatin [PMID 22023808, 27392435]; cyclosporin A [PMID 20106945]; diazinon [PMID 22964155]; dicrotophos [PMID 28302478]; dorsomorphin [PMID 27188386]; doxorubicin [PMID 29803840]; entinostat [PMID 27188386]; enzyme inhibitor [PMID 23301498]; ethyl methanesulfonate [PMID 23649840]; formaldehyde [PMID 23649840].
KCTD15 is affected by fulvestrant [PMID 31601247]; methyl methanesulfonate [PMID 23649840]; nickel sulfate [PMID 16780908]; pentanal [PMID 26079696]; perfluorononanoic acid [PMID 32588087]; potassium chromate [PMID 22714537]; propanal [PMID 26079696]; propionic acid [PMID 31526819]; silicon dioxide [PMID 25351596]; sunitinib [PMID 31533062]; temozolomide [PMID 31758290]; trichostatin A [PMID 24935251]; tunicamycin [PMID 17127020, 29453283]; urethane [PMID 28818685]; valproic acid [PMID 19101580, 20546886, 21427059, 23179753, 24935251, 25979313 and 4 more]; vorinostat [PMID 27188386].